Pathway figure: Inflammatory Pathophysiology as a Contributor to Myeloproliferative Neoplasms
Paper: Inflammatory Pathophysiology as a Contributor to Myeloproliferative Neoplasms. Daniel Arthur Corpuz Fisher, et al. Front Immunol. 2021;12:683401. PMC8204249, F3
Text mining of the figure suggests these Homo sapiens genes: TNF, TRADD, FADD, CASP8, RIPK3, MLKL

Caption: Signaling pathways activated by TNF receptors. (A) Bivalent cell-death regulating Complex I formed at plasma membrane by TNFR1 but not TNFR2. TNF receptors TNFR1 (encoded by TNFSF1A) and TNFR2 (encoded by TNFSF1B) are homotrimeric receptors binding homotrimeric TNF ligand. TNFR1, unlike TNFR2, contains an intracellular “death domain” (DD), which binds homologous DDs on intracellular RIP1, FADD, and TRADD, to compose the core of Complex (I) RIP1 recruits the pro-apoptotic RIPK1 kinase, while TRADD recruits the anti-apoptotic TRAF adaptor protein family members, which are necessary for activation of NFκB and MAP kinase signaling downstream of TNFRs. TNFR2, which lacks a “death domain”, can recruit TRAFs directly, but with a lower binding affinity than Complex (I) TRAFs can recruit CIAP1 and CIAP2, anti-apoptotic proteins which form heterodimers (encoded by BIRC2 and BIRC3). (B) Mechanism of cell death inhibition by CIAPs at TNFRs. CIAPs are ubiquitin ligases, which polyubiquinate RIPK1, targeting it for degradation. CIAPs can be recruited intracellularly at TNF-bound TNFR1 or TNFR2. SMAC/DIABLO is an inhibitor of CIAPs: hence, SMAC/DIABLO mimetics (such as LCL-161 and birinapant) are pro-apoptotic. (C) Cell death pathways downstream of TNFR1. The uninhibited Complex I (with active RIPK1) promotes formation of the cytoplasmic death promoting Complexes IIa and IIb. Both complexes can activate cytoplasmic CASP8, the cleavage of which, to an active protease (cCASP8), initiates the apoptotic cascade. CASP8 activation can be inhibited by the long form of FLIP, encoded by the NFκB target gene CFLAR: a mechanism by which NFκB activation can promote cell survival. Complex IIb (containing RIPK3 as well as RIPK1) activates the kinase MLKL, which activates the necroptotic signaling cascade. (D) Activation of NFκB by TNFRs. TRAFs bound to TNFR1 or TNFR2 recruit TAK1, an essential activator of NFκB signaling. TAK1 activates the canonical NFκB pathway by recruiting the IKK complex, consisting of NEMO/IKKγ, IKK1, and IKK2. The IKK complex phosphorylates IκB family members, dissociating them from NFκB subunits and targeting them for degradation. NFκB, freed from IκB, is phosphorylated by both the IKK complex and casein kinase II (CK2), which in tandem activate NFκB subunits, which translocate to the nucleus to act as transcription factors. Bortezomib (directly) and pevonedistat (indirectly) inhibit IκB degradation. Among NFκB target genes are those encoding several cytokines and their receptors, as well as both antiapoptotic and pro-apoptotic components of the TNFR-NFκB signaling cascades.
